MNXR167024: reaction in the MetaNetX namespace

Reaction: L-rhamnose [side 1] = L-rhamnose [side 2]
Mass and charge balanced. Transport between compartments.
Compounds:
- L-rhamnose (MNXM733619; chebi:16055), C6H12O5, charge 0, SMILES C[C@H](O)[C@H](O)[C@@H](O)[C@@H](O)C=O

The same reaction in each source database:
- Rhea 34995: L-rhamnose(in) = L-rhamnose(out)
